Pathway figure: The diversity and plasticity of adult hepatic progenitor cells and their niche.
Paper: The diversity and plasticity of adult hepatic progenitor cells and their niche. Jiamei Chen, et al. Liver Int. ;37(9):1260-1271. PMC5534384, F2
Possible Homo sapiens genes, matched automatically to the figure's text: CTNNB1, BMI1, EGF, HGF, TGFA, TNF, LTA, LTB

Caption: Resident adult hepatic/stem cells are activated from their niche after receiving certain factors and signals or transitioned from hepatocytes or myofibroblasts by ductal metaplasia or MET (Left column); and proliferated (Central column); then differentiated towards hepatocytes by the activation of Wnt/β-catenin signaling and the up-regulation of Wnt2 and Wnt9b, differentiated towards cholangiocytes by the activation of Notch signaling pathway, trans-differentiated into hepatic stellate cells by the up-regulation of TGF-β and CTGF, trans-differentiated into myofibroblasts by the up-regulation of Fox1 and TGF-β and the activation of non-canonial Wnt signaling pathway, and transformed into tumor-initiating cells by the up-regulation of TGF-β and Bmil and the activation of Wnt/β-catenin signaling pathway (Right column). Abbreviations: MET, mesenchymal-epithelial transitions; HGF: hepatocyte growth factor; TGF-β: transforming growth factor-β; EGF, epidermal growth factor; aFGF, acidic fibroblast growth factor; TNF, tumor necrosis factor; IL-6: interleukin-6; LT-β: lymphotoxin β; LT-α: lymphotoxin α: IFN-α: interferon α; IFN-γ: interferon γ; TWEAK: TNF-like weak inducer of apoptosis; CTGF: connective tissue growth factor.
